MNXR167908: reaction in the MetaNetX namespace

Reaction: sn-glycerol 3-phosphocholine + 1,2-di-(5Z,8Z,11Z,14Z-eicosatetraenoyl)-sn-glycero-3-phosphocholine = 2 2-(5Z,8Z,11Z,14Z)-eicosatetraenoyl-sn-glycero-3-phosphocholine
Mass and charge balanced.
Compounds:
- sn-glycerol 3-phosphocholine (MNXM1369256; chebi:16870), C8H20NO6P, charge 0, SMILES C[N+](C)(C)CCOP(=O)([O-])OC[C@H](O)CO
- 1,2-di-(5Z,8Z,11Z,14Z-eicosatetraenoyl)-sn-glycero-3-phosphocholine (MNXM32117; chebi:60657), C48H80NO8P, charge 0, SMILES CCCCC/C=C\C/C=C\C/C=C\C/C=C\CCCC(=O)OC[C@H](COP(=O)([O-])OCC[N+](C)(C)C)OC(=O)CCC/C=C\C/C=C\C/C=C\C/C=C\CCCCC
- 2-(5Z,8Z,11Z,14Z)-eicosatetraenoyl-sn-glycero-3-phosphocholine (MNXM1369680; chebi:76079), C28H50NO7P, charge 0, SMILES CCCCC/C=C\C/C=C\C/C=C\C/C=C\CCCC(=O)O[C@H](CO)COP(=O)([O-])OCC[N+](C)(C)C

The same reaction in each source database:
- Rhea 40959: 2 2-(5Z,8Z,11Z,14Z)-eicosatetraenoyl-sn-glycero-3-phosphocholine = 1,2-di-(5Z,8Z,11Z,14Z-eicosatetraenoyl)-sn-glycero-3-phosphocholine + sn-glycerol 3-phosphocholine
